Candidate Homo sapiens genes, from OCR of the figure and alias matching: MALAT1, HADHB, LDHB, ACLY, LDHA, CD36

Caption: Mechanistic illustration of MALAT1-mediated regulation in THP-1-derived macrophages during inflammationUnder inflammatory conditions, MALAT1 expression in the nucleus increases and drives the metabolic reprogramming of macrophages through several mechanisms. First, MALAT1 enhances HADHB expression and trans-localizes from the nucleus to mitochondria via the HuR-MTCH2 axis, where it binds HADHB and elevates its thiolase activity to promote FAO. MALAT1 also upregulates LDHB, facilitating the lactate-to-pyruvate conversion, while downregulating LDHA to reduce lactate production and diminish glycolysis. Furthermore, MALAT1 downregulates ACLY expression and lowers phosphorylated ACLY, thereby inhibiting the fatty acid synthesis pathway typically associated with the pro-inflammatory phenotype
Paper: MALAT1 regulates human macrophage metabolism by interacting with HADHB. Yuxiang Liu, et al. iScience. 2026 Mar 20;29(3). PMC12972699, F6
Pathway figure: MALAT1 regulates human macrophage metabolism by interacting with HADHB
